Mycophenolic acid - Penicillium brevicompactum
GO-CAM causal activity model. Organism: Penicillium brevicompactum.
Gene products: P9WEY3, mpaA', mpaB', mpaC', mpaDE', mpaG', mpaH'

Steps, upstream to downstream:
1. polyketide synthase activity, enabled by mpaC' [direct assay: PMID 31209052]
   acetyl-CoA(4-) (located in cytosol) + malonyl-CoA(5-) + S-adenosyl-L-methionine zwitterion => 5-methylorsellinate [PMID 31209052]
   occurs in: cytosol [PMID 31209052]
   part of: mycophenolic acid biosynthetic process [PMID 31209052]
2. monooxygenase activity, enabled by mpaDE' [direct assay: PMID 31209052]
   5-methylorsellinate => 4,6-dihydroxy-2-(hydroxymethyl)-3-methylbenzoate [PMID 31209052]
   occurs in: endoplasmic reticulum [PMID 31209052]
   part of: mycophenolic acid biosynthetic process [PMID 31209052]
3. prenyltransferase activity, enabled by mpaA' [direct assay: PMID 31209052]
   occurs in: Golgi apparatus [PMID 31209052]
   output: 4-farnesyl-3,5-dihydroxy-6-methylphthalide [PMID 31209052]
   part of: mycophenolic acid biosynthetic process [PMID 31209052]
   small-molecule activator (+): 4,6-dihydroxy-2-(hydroxymethyl)-3-methylbenzoate
4. oxidoreductase activity, enabled by mpaB' [direct assay: PMID 31209052]
   4-farnesyl-3,5-dihydroxy-6-methylphthalide => (4E,8E)-10-(4,6-dihydroxy-7-methyl-3-oxo-1,3-dihydro-2-benzofuran-5-yl)-4,8-dimethyldeca-4,8-dienoate [PMID 31209052]
   occurs in: endoplasmic reticulum [PMID 31209052]
   part of: mycophenolic acid biosynthetic process [PMID 31209052]
5. O-methyltransferase activity, enabled by mpaG' [direct assay: PMID 31209052]
   (4E,8E)-10-(4,6-dihydroxy-7-methyl-3-oxo-1,3-dihydro-2-benzofuran-5-yl)-4,8-dimethyldeca-4,8-dienoate => (4E,8E)-10-(4-hydroxy-6-methoxy-7-methyl-3-oxo-1,3-dihydro-2-benzofuran-5-yl)-4,8-dimethyldeca-4,8-dienoate [PMID 31209052]
   occurs in: cytosol [PMID 31209052]
   part of: mycophenolic acid biosynthetic process [PMID 31209052]
6. CoA-ligase activity, enabled by P9WEY3 [direct assay: PMID 31209052]
   (4E,8E)-10-(4-hydroxy-6-methoxy-7-methyl-3-oxo-1,3-dihydro-2-benzofuran-5-yl)-4,8-dimethyldeca-4,8-dienoate => (4E,8E)-10-(4-hydroxy-6-methoxy-7-methyl-3-oxo-1,3-dihydro-2-benzofuran-5-yl)-4,8-dimethyldeca-4,8-dienoyl-CoA(4−) [PMID 31209052]
   occurs in: peroxisomal matrix [PMID 31209052]
   part of: mycophenolic acid biosynthetic process [PMID 31209052]
7. (3S)-3-hydroxyacyl-CoA dehydrogenase (NAD+) activity, enabled by fatty acid beta-oxidation multienzyme complex [author statement supported by traceable reference: PMID 31209052]
   input: (4E,8E)-10-(4-hydroxy-6-methoxy-7-methyl-3-oxo-1,3-dihydro-2-benzofuran-5-yl)-4,8-dimethyldeca-4,8-dienoyl-CoA(4−) [PMID 31209052]
   occurs in: peroxisomal matrix [PMID 31209052]
   part of: mycophenolic acid biosynthetic process [PMID 31209052]
   provides input for step 8 (fatty acid beta-oxidation multienzyme complex acetyl-CoA C-acyltransferase activity) [author statement supported by traceable reference: PMID 31209052]
8. acetyl-CoA C-acyltransferase activity, enabled by fatty acid beta-oxidation multienzyme complex [author statement supported by traceable reference: PMID 31209052]
   occurs in: peroxisomal matrix [PMID 31209052]
   part of: mycophenolic acid biosynthetic process [PMID 31209052]
   provides input for step 9 (fatty acid beta-oxidation multienzyme complex enoyl-CoA hydratase activity) [author statement supported by traceable reference: PMID 31209052]
9. enoyl-CoA hydratase activity, enabled by fatty acid beta-oxidation multienzyme complex [author statement supported by traceable reference: PMID 31209052]
   occurs in: peroxisomal matrix [PMID 31209052]
   output: mycophenolyl-CoA(4−) [PMID 31209052]
   part of: mycophenolic acid biosynthetic process [PMID 31209052]
10. fatty acyl-CoA hydrolase activity, enabled by mpaH' [direct assay: PMID 31209052]
   mycophenolyl-CoA(4−) => mycophenolate [PMID 31209052]
   occurs in: peroxisomal matrix [PMID 31209052]
   part of: mycophenolic acid biosynthetic process [PMID 31209052]